CBF1 regulon (part 2 of 3)
Saccharomyces cerevisiae S288c, YEASTRACT+

Systematic name: YJR060W
Product: Cbf1p
Targets: 5241 genes: 931 with DNA binding evidence, 5074 with expression evidence, 764 with both
Sign: positive means that the factor raises the gene's expression

GAR1, YNG2, TRA1, ARO9, SCH9, RRT14, STH1, PFK26, MOB1, MET30, PAN1, MET28, YAP5, SWE1, SET2, CIS3, MRS3, NCA3, GSH1, LSB6, TDH2, MET3, RPL43B, RSM7, YJR115W,
DMO1, ATP2, IML1, HOM6, HIR3, ACP1, ATP7, PUT3, CAP1, TRM2, MET1, YKR073C, YCT1, PSR1, COX17, GAL2, GEP5, SUL2, SLS1, RRN5, GID11, STM1, ASP3-1, ASP3-2, ASP3-3,
ASP3-4, YLR161W, YLR162W, TAG1, IDP2, RSO55, YML119W, YML018C, PSP2, NCW1, GFD1, WSC2, MET2, POP1, NMA111, MET4, YNL095C, APP1, YDJ1, MTQ1, IDH1, NCE103, DOM34, HUB1, ABZ1,
BRE5, SHR5, ZEO1, PKH2, SPE2, ALG6, HIR2, YNG1, CYT1, NUP1, KTR1, BAG7, BUD7, RAX1, YOR302W, CPA1, SNC2, PDR10, ATG41, RPL36B, FLC1, PGC1, GUP2, YPL068C, HTC1,
CIT3, RPL11A, PRE2, DRS2, DEP1, CYS3, TFC3, YAR064W, ATP3, REB1, REG2, YHR213W-A, YIL046W-A, DPI8, YNL277W-A, COA2, YHR213W-B, NAG1

lacZ - wt vs TF mutant (indirect evidence; Dormer 2000, PMID 10921921). Strain S288c. Condition: SD medium. Genes negatively regulated (1):
GSH1

 (Kaiser 2000, PMID 10975521). Strain S288c. Genes regulated, sign not stated (1):
MET17

 (Wheeler 2002, PMID 12406228). Strain S288c. Genes regulated, sign not stated (1):
GSH1

Northern blot - wt vs TF mutant (indirect evidence; de Winde 1992, PMID 1317009). Strain S288c. Condition: Ethanol as carbon source. Genes negatively regulated (1):
QCR8

lacZ - wt vs TF mutant (indirect evidence; Wheeler 2003, PMID 14514673). Strain S288c. Condition: exposure to 1-chloro-2,4-dintrobenzene (CDNB). Genes negatively regulated (1):
GSH1

Western blot - wt vs TF mutant (indirect evidence; Aranda 2004, PMID 15066780). Strain S288c. Condition: 1 g/L acetaldehyde (1H). Genes positively regulated (3):
MET3, MET17, MET16

Western blot - wt vs TF mutant (indirect evidence; Aranda 2004, PMID 15066780). Strain S288c. Condition: log-phase growth; 2 % glucose YPD. Genes positively regulated (1):
MET17

lacZ - wt vs TF mutant (indirect evidence; Kolaczkowski 2004, PMID 15302821). Strain BY4742. Condition: Mid-log phase; synthetic complete medium. Genes negatively regulated (1):
LAG1

Microarray analysis - wt vs TF mutant (indirect evidence; Lee 2010, PMID 19940020). Strain W303. Condition: B-media lacking any source of sulfur. Genes positively regulated (7):
SAM2, MET6, STR3, MNP1, MUP1, SAM1, MET17

Microarray analysis - wt vs TF mutant (indirect evidence; Lee 2010, PMID 19940020). Strain W303 (met4::GAL-MET4 met30DELTA cbf1DELTA). Condition: Shift from YEP + 2% raffinose to YEP + 2-3% galactose. Genes positively regulated (6):
MNP1, MUP1, YHR112C, NIT1, GSH1, CYS3

lacZ - wt vs TF mutant (indirect evidence; Chen 2010, PMID 20162531). Strain BY4742. Condition: CIT2-lacZ reporter gene was transformed into a wt vs isogenic bHLH knock-out RO+ strains (DELTAcbf1 with mitochondrial DNA). CIT2-lacZ expression was assayed from cultures grown in the absence (I-C-) of inositol and choline with  high-phosphate (Pi high) or in the presence of I+C+ containing either low-phosphate (Pi low) or high-phosphate (Pi high). Genes negatively regulated (1):
CIT2

lacZ - wt vs TF mutant (indirect evidence; Chen 2010, PMID 20162531). Strain BY4742. Condition: CIT2-lacZ reporter gene was transformed into a wt vs isogenic bHLH knock-out RO+ strains (DELTAcbf1 without mitochondrial DNA). CIT2-lacZ expression was assayed from cultures grown in the absence (I-C-) of inositol and choline with  high-phosphate (Pi high) or in the presence of I+C+ containing either low-phosphate (Pi low) or high-phosphate (Pi high). Genes negatively regulated (1):
CIT2

Microarray analysis - wt vs TF mutant (indirect evidence; Reimand 2010, PMID 20385592). Strain S288c. Condition: YPD medium; mid-log phase. Genes positively regulated (1):
ABP140

RT-PCR - wt vs TF mutant (indirect evidence; Cormier 2010, PMID 20392822). Strain W303. Condition: wt vs DELTAcbf1: cells were grown to early log phase in YPD medium and exposed to 0.5 mM Cd2+. Genes positively regulated (1):
PDC6

lacZ - wt vs TF mutant (indirect evidence; He 2012, PMID 22182244). Strain S288c. Condition: low phosphate medium no inositol and choline. Genes positively regulated (1):
PHO5

Microarray analysis - wt vs TF mutant (indirect evidence; Petti 2012, PMID 22696679). Strain S288c. Condition: methionine depletion. Genes negatively regulated (1):
TIP1

RT-PCR - wt vs TF mutant (indirect evidence; Shetty 2013, PMID 23174187). Strain S288c. Condition: complete synthetic medium containing 10 μM or 75 μM inositol. Genes negatively regulated (1):
SNA3

RT-PCR - wt vs TF mutant (indirect evidence; Shetty 2013, PMID 23174187). Strain S288c. Condition: complete synthetic medium lacking inositol. Genes negatively regulated (1):
SNA3

Quantigene Plex Assay WT vs TF mutant (indirect evidence; Haynes 2013, PMID 23636944). Strain S288c. Condition: YPD. Genes positively regulated (3):
PHO5, PHO12, PHO11

Northern blot - wt vs TF mutant (indirect evidence; Nguyen 2014, PMID 25407679). Strain S288c. Condition: nutrient-limited GLU-based medium depleted for tryptophan. Genes positively regulated (1):
HMO1

GFP - wt vs TF mutant (indirect evidence; Yan 2015, PMID 26082499). Strain S288c. Condition: Vegetative growth. Genes negatively regulated (1):
PFK26

lacZ - wt vs TF mutant (indirect evidence; DeMille 2019, PMID 30381292). Strain BY4741. Condition: Synthetic minimal media. Genes positively regulated (3):
LAG1, LAC1, ATP3

Northern blot - wt vs TF mutant (indirect evidence; Kuras 1995, PMID 7601277). Strain S288c. Condition: Yeast cells were grown in 150 ml of B medium (growth medium with no sulfur element) in the presence of a repressing amount (1 mM) of L-methionine as sulfur source. When the cells reached a density of about 107 cells per ml, they were harvested by filtration and washed with 150 ml of B medium. The cells were then suspended in 100 ml of B medium without methionine at 28°C. Genes positively regulated (4):
MET10, MET14, MET17, MET16

Northern blot - wt vs TF mutant (indirect evidence; O'Connell 1995, PMID 7891681). Strain S288c. Condition: Yeast cells were pregrown in 1.0 mM methionine-containing medium before being shifted into medium lacking methionine or, as the control, back into fresh methionine-containing medium. Genes positively regulated (2):
MET17, MET16

lacZ - wt vs TF mutant (indirect evidence; Oechsner 1996, PMID 8710512). Strain S288c. Condition: heme-induced conditions. Genes negatively regulated (1):
CYT1

lacZ - wt vs TF mutant (indirect evidence; Kuras 1997, PMID 9171357). Strain S288c. Condition: B medium 0,05mM methionine. Genes positively regulated (2):
MET28, MET17

Microarray analysis - wt vs TF mutant (indirect evidence; Moxley 2009, PMID 19346491). Strain BY4741. Condition: YNB media supplemented with 20 mg/L methionine. Genes positively regulated (3187):
PAU8, SEO1, YAL065C, TDA8, YBR089W, YBR090C, PHO3, PHO5, PBY1, RXT2, YBR096W, YMC2, IML3, ALG1, CYC8, YBR113W, LYS2, TEF2, MUD1, CBP6, GRS1, MRPL36, OPY1, SHE3, CCZ1,
YBR134W, CKS1, YBR144C, RTC2, TBS1, SPP381, RPB5, CNS1, SLI15, ICS2, AMN1, CDC28, TOS1, YSY6, ARL1, TYR1, POP7, PEX32, SEC66, SMY2, UMP1, ECM31, YPC1, MBA1, RPS9B,
RPL21A, RIM2, AIM4, PGI1, TAF5, KTR4, DER1, MCM7, LDH1, YBR206W, FTH1, DUR12, AME1, MET8, HPC2, PYC2, YBR220C, PDB1, YBR224W, YBR226C, MCX1, SLX1, ROT2, OM14, PRP5,
AAG1, YBR242W, ALG7, RRT2, ENP1, HIS7, ARO4, DUT1, MTC4, POP4, YBR259W, RGD1, TAE1, MIC12, SHM1, MRPL37, EFM2, CHK1, RIF1, PAF1, SAF1, MRPL27, SSH1, HAB1, APE3,
SNF5, CTP1, YBR292C, SUL1, PAU24, VBA3, KRR1, PRD1, PEX34, SPB1, PBN1, LRE1, APA1, EMC1, MGR1, YCL042W, SRO9, GRX1, MXR2, RRP7, HIS4, BIK1, RNQ1, AGP1, NFS1,
BUD3, GBP2, ILV6, PGS1, YCL002C, CDC10, ADY2, ADP1, PGK1, RBP95, SRD1, YCR018C-A, MAK31, HTL1, HSP30, SLM5, FEN2, RIM1, RPS14A, SNT1, ELO2, RBK1, BUD5, TAF2, YCR043C,
PER1, IMG1, BUD23, ACL1, PWP2, TAH1, TVS1, BUD31, RAD18, CPR4, IMG2, RSA4, SOL2, PTC6, SRB8, AHC2, TRX3, TUP1, CSM1, ABP1, KIN82, MSH3, CDC39, HMRA1, EMA35,
YCR102C, PAU3, YDL242W, GUD1, PHO13, OST4, BRE4, PTP1, SSB1, SHS1, DTD1, GDH2, NOP6, SHR3, YDL211C, NHP2, YCX1, RTN2, ACK1, TRM8, YDL196W, SNF3, NUS1, UFD2, RBS1,
PPH22, YDL187C, RPL41A, INH1, DLD2, YDL177C, AIR2, PAR32, UGX2, SFA1, NRP1, CDC36, DHH1, STE7, YDL158C, CMR1, CLB3, MSH5, NOP14, LDB17, COP1, CCT4, BPL1, SCM3, RPL35B,
PPH21, SRF1, RPP1B, VCX1, PCL2, CDC48, HNT1, YDL124W, EXP1, CYK3, NUP84, IWR1, YDL114W, TRM3, RRP42, KIN28, MSS2, PHO2, NSE4, QRI1, DUN1, BUG1, SNU23, RPN6, SRP14,
RAM1, NUR1, ASM4, YDL086W, RPL13A, RPP1A, MRK1, VAM6, RPL31A, BRE1, AHK1, YET3, YDL071C, CBS1, COX9, IDP1, UBC9, SYO1, RPS29B, TSR1, RAD59, USO1, YDL057W, PSA1, PBP4,
SLC1, LHP1, KNH1, STP4, SIT4, MRP10, FAD1, MTF2, PRP11, SIR2, NAT1, YDL038C, BSC1, PUS9, GPR1, SLM3, DBP10, YDL023C, GPD1, OSH2, CDC7, NOP1, SLX5, YDL012C, APC11,
RPT2, MED2, ATP16, YRB1, SOK1, SNQ2, RPL4B, DAD1, KCS1, MLG1, SES1, FYV1, NSI1, VPS54, REG1, RAD28, MIX14, LYS14, YDR034C-A, CPP3, EHD3, ENA5, ENA1, RSM10, HEM13,
DET1, MAK21, AIM7, RPS13, OCA6, DOS2, DOA4, PAA1, IPT1, SNF11, SHU2, VPS41, TVP23, RRP1, RLI1, UBC13, MSH6, ARX1, SPO71, TMN2, TRS85, YDR109C, ALT2, MRX14, MRPL1,
TRM1, DPB4, YDR133C, VPS61, RUB1, SAN1, SWI5, EKI1, NUM1, CTH1, ENT5, YDR154C, CPR1, YDR157W, HOM2, SAC3, SSY1, ACL4, CWC15, SEC1, TRM82, SEC5, TAF10, STB3, SUP35,
NGG1, UBC1, SDH4, NVJ3, SCC2, SAS4, CDC1, ATC1, SLY1, RVB1, HST4, NUP42, MSS116, RKM2, VPS64, RAV2, MSC2, EBS1, UME6, MSS4, TCP1, UPC2, ADR1, RAD9, MFB1,
YDR222W, HTB1, HTA1, ADK1, SIR4, PCF11, COX20, RTN1, LYS4, FMN1, MRPL7, SEC26, YDR239C, BUD26, AMD2, PEX5, TRS23, VHS1, YDR248C, YDR249C, YDR250C, PAM1, BTT1, MET32, CHL4,
RMD5, RKM4, HSP78, YAP6, SWM1, EXG2, YDR262W, AKR1, PEX10, HEL2, CIA1, YDR274C, PMP3, YDR278C, RRP45, GCN2, DPP1, ZIP1, SRP101, HDA2, CFT1, RSC3, CPR5, PMT7, SRB7,
GIC2, SUM1, TFB1, IPK1, MCM21, ASP1, MRPL35, YCG1, YSP2, SKP1, PEX3, UBX5, GPI8, IRC3, MRX8, MRPS28, YDR338C, FCF1, YDR341C, YDR344C, SVF1, MRP1, PAL1, YPS7, ATP22,
SBE2, YPQ2, TRR1, TRP4, CNL1, GGA1, BCP1, TFC6, ESF1, MOR1, KEI1, YPR1, XRS2, DXO1, BCS1, ARH1, RGA2, RPP2B, MUS81, UBA2, IAT4, SPT3, SHE9, RPT3, SXM1,
YDR396W, UTP5, HPT1, URH1, RPB7, MRP20, ADE8, SIZ1, STE14, RRP17, YDR413C, ERD1, YDR415C, SYF1, RPL12B, RAD30, ARO80, SIP1, CAD1, DYN2, SNX41, RPN9, TIF35, GPI17, PPZ2,
YDR444W, YDR445C, ECM11, RPS17B, ADA2, UTP6, RPS18A, YHP1, PPN1, TSA2, NHX1, HEH2, TFB3, MFA1, MRPL28, STP1, SPP41, PKH3, YDR467C, TLG1, SDC1, RPL27B, TRS31, YDR474C, JIP4,
YDR476C, SNF1, SNM1, DIG2, PHO8, CWC21, VPS60, RIB3, SLD5, PKH1, YDR491C, RSM28, VPS3, ITR1, SEC20, LCD1, RPL37B, SAM2, LPP1, GIN4, SMT3, SDH7, YDR514C, GRH1, EUG1,
FPR2, SPS2, SPS1, AGE1, API2, RBA50, HLR1, QCR7, APA2, CAB1, KRE28, YDR535C, PAD1, FDC1, IRC4, YDR541C, YDR543C, YRF1-1, YEL074W, RMD6, DLD3, HPA3, SIT1, NPR2, CIN8,
SOM1, PCM1, POL5, RPL12A, MAK10, TCA17, GTA1, GDA1, UTR2, CYC7, UTR4, RAD23, ANP1, HYP2, ECM10, YEL028W, VMA3, SNU13, YEL023C, GEA2, TIM9, PXP1, EAF5, PMP2, GTT3,
NPP2, EDC3, UBC8, MIT1, WBP1, IRC22, NOP16, PMI40, YND1, NUG1, TMA20, SEC3, NTF2, YER010C, PRE1, HEM14, AFG3, ISC1, SBH2, SRB4, YAT2, CHO1, GAL83, FIR1, YER034W,
ARB1, HVG1, YER039C-A, GLN3, YEN1, SPO73, SAP1, ISD11, JHD1, HIS1, RPL34A, HMF1, FCY22, CEM1, GPP2, THO1, VHR2, RRT13, MOT2, RNR1, TDA2, RPS24A, PTP3, MRX1, ICP55,
SER3, GET2, AIM10, SBH1, DOT6, PTC2, TRP2, PUP3, RAD51, UBP9, PRS2, UBC6, AST2, RPS8B, SSA4, NUP157, FLO8, KAP123, SWI4, LSM4, TMN3, BOI2, SLX8, SHO1, AVT6,
SCS2, YER121W, DSE1, NSA2, VFA1, SAK1, COM2, RPS26B, PMD1, GDI1, YER138W-A, COX15, DDI1, FTR1, LSM5, SCC4, PEA2, SPI1, UBP3, YER152C, BEM2, COG3, SPT2, GCG1, CHD1,
PAB1, DNF1, ADK2, RAD3, BRR2, GRX4, ECM32, PDA1, ISC10, YER181C, FMP10, FAU1, YER189W, YFL063W, COS4, DDI3, SNO3, THI5, YFL051C, SWP82, EMP47, RGD2, SEC53, ACT1, RPO41,
MOB2, RPL22B, AGX1, STE2, BST1, BUD27, FRS2, GAT1, GNA1, MDJ1, YFL006W, VTC2, MSH4, SPB4, DEG1, LOC1, YFR006W, FAR7, UBP6, MIC19, LSB3, CDC14, MET10, SMC2, RPL29,
CDC26, RSC8, IRC5, OSW7, SAP155, KEG1, IRC6, MRX20, CNN1, BNA6, KGD4, PRE4, RET2, RPN12, ADH4, HXK2, GUS1, RTF1, TAD1, KAP114, DOC1, MTO1, ADE57, TAN1, EMC4,
YGL230C, VID30, OST5, SDT1, COG1, EDC1, NIF3, BOL2, YGL218W, KIP3, SKI8, YPT32, MIG2, SIP2, SPT16, EMP24, YGL199C, YIP4, DSD1, GCN1, HOS2, YGL193C, COX13, YGL188C, COX4,
TPN1, YGL185C, YGL182C, YGL177W, BUD13, NUP49, SPO74, SUA5, PMR1, YRB30, SUT1, YIP5, RCK1, ARI1, PEX14, YGL152C, INO80, YGL149W, ARO2, ROG1, MRF1, GPI10, HUL5, YGL140C, FLC3,
SEC27, MRM2, RPL1B, SNT2, CEG1, CWC23, SOH1, SCS3, MON1, RPS2, NAB2, PRP43, YGL118C, ARO5, SLD3, TAF6, CUE3, RMD9, ARC1, RPL28, SEH1, LSG1, SPC105, NUP145, NBP35,
LIF1, YGL088W, MMS2, MAD1, LCL3, GUP1, SCY1, YGL081W, MPC1, KXD1, HNM1, RPL7A, MPS2, HSF1, YGL072C, AFT1, RPB9, MNP1, NPY1, SGF73, ALG2, MRH4, DUO1, YBP2, PKP2,
SDS23, ERV14, YGL052W, TYW3, RPT6, ALG13, RIM8, RNA15, DST1, HEM2, YGL039W, OCH1, PNC1, VIR1, MIG1, AGA2, RPL24A, RPL30, CGR1, SCW11, CWH41, TRP5, PGD1, PIB2, GET1,
ATE1, LEU1, PMA1, BRP1, COG7, RPN14, ERP6, ERG26, EFM5, SWC4, CUL3, PEX31, TFG2, SEC9, MCY1, EAT1, DPC29, MTL1, THG1, RPS25A, ERV1, POP6, RPL26B, ACB1, ORM1,
BUD9, MTE1, TAM41, TFC4, UFD1, SCM4, YGR051C, YGR054W, RSC1, SPR3, ADE6, COX18, YGR064W, GID10, YGR067C, ART5, YGR069W, MRPL25, PAC10, TWF1, SLX9, TOM20, GCD2, MRP13, PIL1,
PDC6, CTT1, NNF2, UTP22, RRP46, TPC1, ASK10, TEL2, MDR1, NOP7, SRB5, VOA1, CLB6, CLD1, YGR117C, RPS23A, NUP57, COG2, MEP1, YGR122W, YGR122C-A, PPT1, VSB1, UTP8, PHB1,
PEX4, CAF130, LSB1, YGR137W, TPO2, CBF2, VPS62, BTN2, ENP2, ECL1, NAT2, RPL24B, GPC1, CCM1, YGR151C, YGR153W, CYS4, PTI1, CHO2, NSR1, YGR160W, TIF4631, MRPS35, PEX35, PSD2,
MSM1, YIP1, RBG2, CBP4, YGR176W, TIM13, YGR182C, UBR1, TYS1, HGH1, BUB1, CRH1, SKI6, FYV8, YPP1, PMT6, ELP2, YGR201C, YCH1, MVB12, SER2, TRX2, YGR210C, ZPR1, RPS0A,
CCH1, CRM1, PET54, HSV2, DIE2, BNS1, PHB2, NAS6, PHO81, YHB1, MIC26, SPG1, KEL2, PEX21, PFK1, YAP1802, MPC3, LSC2, SDA1, BRF1, RIE1, GCN5, PUP2, TNA1, BUD32,
SAY1, MES1, FOL2, HUA1, YGR269W, YTA7, TAF1, RTT102, RNH70, CAB4, PXR1, YOR1, ZUO1, MAL12, PAU12, COS6, YHL050C, COS8, ARN1, SBP1, RPL8A, GUT1, GOS1, ECM29, OCA5,
YHL026C, RIM4, NPR3, SPO11, AIM17, APM2, MCO14, YHL017W, DUR3, RPS20, YLF2, YHL012W, ETP1, MRP4, HSE1, RPL14B, QCR10, TIM10, STP2, ERG11, SOD2, TDA3, RPL27A, ARD1, SPO13,
YSC84, YSC83, DED81, YHR020W, RPS27B, YHR022C, MYO1, THR1, RPN1, DAP2, YHI9, SLT2, ERC1, PUT2, MSC7, BCD1, SRB2, NCP1, DOG2, DOG1, DDE1, INM1, FSH1, YHR049C-A, SMF2,
CIC1, CUP1-1, YHR054C, CUP1-2, RSC30, PAN5, SSZ1, RRP3, SSF1, RRP4, TRM5, ERG7, NOP10, QNS1, PPE1, PTC7, NMD2, YHR078W, SAE3, LAM4, LRP1, KSP1, SAM35, IPI1, NAM8,
GAR1, YNG2, MSR1, AHT1, HXT1, SFB3, TRA1, GEP4, BIG1, SBE22, GGA2, ERP5, UBA4, DMA1, TOM71, CIA2, EPT1, FUR1, ARP1, YHR131C, ECM14, IGO2, NSG1, WSS1, YHR140W,
RPL42B, CHS7, DSE2, RPC10, DCD1, SKG6, MTC6, RTT107, LAM1, KEL1, TDA11, PEX18, YAP1801, MPC2, PRP8, CDC23, THP2, DBP8, NMD3, YHR173C, ENO2, FMO1, ROF1, STB5, YHR180W,
SVP26, GND1, IKI1, GPI16, CTF8, EGD2, NVJ1, UTP9, RIX1, AIM18, AIM46, RPN10, MNL1, SCH9, SKN7, BAT1, YHR210C, YHR214W-A, IMD2, PAU14, VTH1, IMA3, SMU2, POT1, AIM20,
UBP7, RRD1, VPR1, MLP2, RPL40A, SLN1, ATG32, PAN6, SSL2, CCT2, AXL2, REV7, VHS2, RPL16A, CSM2, ASG1, MET18, RRT14, STH1, RHO3, NUP159, POR2, COX5B, SLM1, SHQ1,
DPH1, XBP1, YIL100W, SGA1, PRK1, LYS12, RSM25, UTP25, AVT7, AIM19, YIL086C, KTR7, SDS3, CAB2, AIR1, RCI37, SER33, PCI8, MAM33, RPS24B, YIL067C, ARC15, YIL059C, YIL058W, YIL055C,
YIL054W, GPP1, RPL34B, MMF1, PIG2, CBR1, GVP36, APQ12, TED1, NOT3, PRM2, CST6, CAP2, YIL032C, ULP2, SSM4, EMC5, IRR1, TIM44, HIS6, RPL2B, SNL1, YIL014C-A, PDR11, TIR3,
DOT5, EST3, URM1, NAS2, YIA6, BET1, CFD1, MPH1, AIM21, DJP1, PAN1, YIR016W, MRS1, DAL81, MND2, DAL2, DAL7, MGA2, LYS1, NRE1, IRC24, GTT1, YPS6, PAU15, PAU1,
VTH2, IMA4, YJL220W, HXT9, REE1, HXT8, PEX2, CBP1, NUC1, LAA1, YJL206C, NCE101, ECM25, ACO2, MBB1, PHO90, YJL193W, SOP4, RPS22A, SWE1, MNN5, ATG36, MNN11, RBH1, ATP12,
PFD1, RPL17B, KRE9, RFA3, CPS1, ASG7, ERG20, HAL5, VPS35, INO1, SNA3, DAS1, RPA34, IRC9, YAK1, TIF2, GLG2, RPS21B, LCB3, YJL132W, MTC1, YJL119C, ASF1, CCT7, GZF3,
UTP10, IME2, PAM16, MEF2, LSB6, SAP185, PHS1, MRPL49, BCK1, RNR2, RRN7, YJL022W, BBC1, MPS3, TPH3, MAD3, NOP9, YJL007C, COX16, OST1, AVT1, MPP10, APL1, POL31, SUI2,
SPC1, CAL4, TMA22, YJR015W, ESS1, TES1, YJR020W, REC107, LSM8, MDE1, RBH2, GEA1, CPR7, RAV1, PET191, URB2, NUP85, POL32, TAH11, ANB1, CYC1, OSM1, KCH1, YJR056C, CDC8,
PTK2, CBF1, NTA1, RPA12, CCT5, TOR1, HAM1, YJR071W, YJR079W, ACF4, BIR1, GRR1, JSN1, FIP1, IME1, RPL43B, YJR096W, JJJ3, YJR098C, YUH1, AIM25, RSM26, VPS25, URA8, ADO1,
CPA2, YMR1, NNF1, RSM7, TDA4, STE24, ILM1, DMO1, IBA57, RPS5, YJR124C, ENT3, RSF2, YJR128W, EFM3, NMD5, XPT1, SGM1, MET5, HOM6, IPA1, YJR142W, PMT4, MGM101, RPS4A,
HXT16, YJR162C, YKL225W, PAU16, JEN1, URA1, YRA2, EMC3, ADD66, YKL202W, MNN4, PTK1, MST1, ACP1, DPH2, MTR2, ASH1, PRS1, RPL17A, LST4, ZRT3, TPO5, SNU114, EBP2, MRPL38,
KKQ8, TPK3, MCD4, YKL162C-A, KDX1, ELF1, APE2, RPS27A, RSM22, YKL153W, GPM1, NNR2, MCR1, DBR1, CTK1, MRPL31, CMC1, APL2, RCI50, RMA1, SHE2, MYO3, YPK1, RRN3, SRP21,
OAC1, VPH2, SBA1, PRR1, YKL115C, APN1, RAD27, YKL111C, KTI12, SLD2, AAT1, GFA1, YKL102C, HSL1, YPF1, UTP11, MTC2, YKL097C, CWP2, CWP1, YJU3, CUE2, MIF2, SRX1, HOT13,
TEF4, VMA5, DHR2, PSG1, YKL076C, LHS1, STB6, OSI1, YKL070W, YKL069W, NUP100, YKL066W, YKL063C, MSN4, BLI1, FBA1, MPE1, TMA19, OAR1, DEF1, MDM35, YKL053W, SFK1, CSE4, PRI2,
MMO1, PHD1, SPC42, VPS24, NFU1, RGT1, AIM26, UGP1, TUL1, TTI1, IXR1, MAE1, TCD2, GPX1, PAN3, SKA1, CDC16, MAK11, SPT23, RAM2, SWD2, HCS1, PUT3, URB1, PRP40,
CCE1, PAP1, OSH6, ECM9, YKR005C, MRPL13, MEH1, RSC4, FOX2, TOF2, YKR018C, ALY1, NTR2, DBP7, GCN3, BCH2, SAP190, SET3, DAL80, SPC34, KAE1, GAP1, YKR041W, UTH1, UIP5,
PLN1, YKR047W, NAP1, FMP46, HFL1, YSR3, RHO4, TRM2, RPS21A, UTP30, TFA2, LAS1, CCP1, MET1, DRE2, SIS2, YKR073C, AIM29, YKR075C, TRZ1, RPF2, NUP133, PRP16, OMA1, TGL4,
PXL1, SRL3, SRP40, PTR2, RPL40B, MLP1, ESL2, PCK1, BAS1, GEX2, PAU18, HSU1, AQY2, FRE6, RNP1, RPL8B, SDH2, VPS13, UBI4, PRP19, GRC3, RIX7, YLL032C, GPI13, RRT7,
ISA1, POM33, KNS1, DPS1, BPT1, EMC6, SOF1, PSR1, MMM1, SFI1, RTT109, YLR001C, NOC3, SSL1, PAM18, RLP24, PPR1, BRE2, MEU1, POM34, IRC25, SDO1, UBR2, SNF7, SED5,
RAD5, RSC58, YLR036C, COX12, RIC1, NFG1, TRX1, PDC1, YLR046C, RPS0B, MLO50, FCF2, IES3, NRS1, OSW2, SPT8, ERG3, MNL2, REX2, RPL22A, BUD28, BMT6, PER33, SPC3, RGR1,
RFU1, BUD20, RPL10, YLR076C, EMP46, EMP70, ARP6, CSF1, GAA1, GEP5, SUL2, GIS3, KIN2, HRT3, ICT1, ERG27, CDC45, LCL2, REA1, YLR108C, AHP1, YLR111W, HOG1, MSL5, CLF1,
TML25, SRN2, YPS3, YLR123C, YLR125W, YLR126C, APC2, DIP2, ZRT2, NHA1, SLS1, YLR140W, PUT1, ACF2, RMP1, SMD3, GID11, STM1, RNH203, ASP3-1, YLR156W, ASP3-2, ASP3-3, ASP3-4, MAS1,
SEC10, RPS31, UPS2, YLR169W, YLR171W, DPH5, IDP2, CBF5, RFX1, SWI6, YLR184W, RPL37A, EMG1, ATG26, UPS1, PWP1, YLR202C, MSS51, QRI5, ENT2, HRD3, SEC13, PNP1, CLB4, TUB4,
MSC3, CCC1, RSA3, UTP13, IFH1, UCC1, CDC42, YLR230W, BNA5, YLR232W, EST1, FAR10, LIP2, VPS34, ARV1, MAP1, ERF2, IRC20, SYM1, YLR252W, CQD2, LCB5, VPS63, TMA7, RED1,
PDR8, BOP2, SEC22, CMG1, PIG1, MCM5, SMD2, YSH1, YLR278C, RSO55, PUT7, NNT1, CTS1, YLR287C, RPS30A, MEC3, GUF1, COQ11, GSP1, YLR294C, ATP14, YLR297W, HRI1, MET17, ACO1,
STT4, CDA1, IMH1, YLR311C, MRPL15, TAD3, EST2, SFH1, VPS65, CWC24, YLR326W, NMA1, MID2, RPS25B, NUP2, VRP1, RPP0, SPO77, GAS2, RPL26A, CIS1, YLR349W, LUG1, BUD8, TAL1,
ILV5, ATG33, YLR358C, ADE13, VPS38, YLR365W, YLR366W, RPS22B, ARC18, ELO3, VID22, STP3, PSY3, CSR1, CTF3, NAM2, IKI3, VAC14, REH1, RPS29A, STE23, CCW14, VPS33, SKI2, DUS3,
SEI1, DUS4, RPL31B, BLS1, UTP21, VIP1, BER1, INA1, PUN1, YLR415C, YLR416C, YLR419W, URA4, TDA5, MAG2, CRN1, SEN1, CNA1, TSR2, ECM30, CAR2, LSM3, SEC39, RPS1A, SIR3,
ECM7, NGK1, RPL6B, FPR4, HMG2, LEU3, SST2, RIF2, PDP3, YLR456W, YLR458W, ERO1, MSC1, RSC9, PGA3, PHO84, YML119W, NAB6, ATR1, TAF8, DAT1, CTK3, BUL2, ZDS2, YML108W,
PML39, SEC65, NUP188, CAC2, CUE4, TSL1, ARG81, VPS9, YML096W, RAD10, GIM5, UTP14, PRE8, RPM2, UFO1, ALO1, TUB1, YML083C, ATP18, TDA9, DUS1, CFF1, BET5, WAR1, HMG1,
RPL6A, TCB3, COG8, RPS1B, PIF1, NTE1, CMP2, SPC2, CYB2, YML053C, SUR7, GAL80, AIM32, RSE1, PRP39, CAT2, VPS71, YMD8, LFT1, CGI121, AMD1, SRC1, RAD52, NDC1, RCF1,
USA1, TSA1, YOX1, RPS18B, YML6, RPS17A, APT1, OST6, PSP2, TAF11, TRM9, SPT5, MRPL39, ERG6, YAP1, GIS4, TRM12, YPT7, AIM34, TAF4, PLB2, CLU1, SEC59, BUD22, SOK2,
STB4, MAC1, UBC7, MRPL3, CSI1, PEX12, FAR8, YMR031W-A, HOF1, ARP9, MIH1, MSN2, CCS1, YET2, ARA2, MCM1, IOC4, YMR046W-A, NUP116, CSM3, FAR3, YMR052C-A, STB2, STV1, BUB2,
SEN15, SAM37, RNA14, RIM9, KAR5, SOV1, NAT4, MOT3, IRC21, SDD2, RCO1, PDS5, CTF18, ADH3, YMR084W, YMR085W, SEG1, PDL32, VBA1, YTA12, UTP15, CTF13, SNZ1, MTG1, ATP25,
YMR099C, YKU80, ILV2, MYO5, HFD1, EUC1, MED11, FOL3, YMR114C, SPC24, SHH3, ASI1, RPL15B, SAS2, DPI35, JLP2, YMR135W-A, GAT2, CIN4, RIM11, SIP5, RPS16A, FDO1, NDE1, TIF34,
LDO16, YIM1, TPP1, ATG16, HLJ1, INP2, PAH1, MME1, CEP3, ALD3, ALD2, HOT1, PAI3, ECM5, MMT1, SPT21, CTL1, YMR181C, RTP1, HSC82, YMR187C, GCV2, SGS1, GYL1, MRPL24,
RPL36A, ICY1, CIK1, CLN1, ERG2, INP1, PFK2, HFA1, ERG12, MGL2, DML1, CEF1, SCJ1, GAS3, GUA1, TRS130, ESC1, ERG8, FMP42, FSH2, ORA1, TAF7, MTF1, RRP5, RPS10B,
PEP5, FUS2, TRI1, BCH1, DFG5, CUS1, YHM2, RPL20A, ZRC1, ADG3, FAA4, RKR1, YMR253C, PET111, ROY1, TRM732, YMR262W, CUE1, YMR265C, PPA2, TMA23, URA10, ZDS1, RCE1, DSK2,
FCP1, CAT8, GPI12, AEP2, NGL2, DSS1, HSH155, HAS1, YMR290W-A, GOT1, LCB1, LIP1, ATM1, YME2, ADH2, SCW10, FKS3, GAS1, PSE1, NIP1, UPA2, ELP6, YMR315W, YMR317W, ADH6,
YMR321C, YNL338W, SNO2, THI12, PEX6, MDJ2, EGT2, VNX1, ABH1, PFS2, PHA2, SKP2, ZIM17, STB1, YNL303W, TRF5, CLA4, MON2, RFC3, CAF40, SEC21, WSC2, ERG24, MET2, BOR1,
BNI1, LYP1, IST1, POL2, ORC5, LTO1, ATX1, DSL1, FOL1, RTC4, MRPL17, RPA49, CRS1, SUI1, SLA2, ATG2, LAP3, KEX2, SIN4, YNL235C, YNL234W, BNI4, ELA1, URE2, YNL228W,
JJJ1, CNM67, ADE12, RAP1, IES2, PEX17, RRG9, SSB2, RIO2, SPS18, SPS19, NNR1, GCR2, YNL190W, KAR1, SWT21, UBP10, MRPL19, NPR1, IPI3, PBR1, RHO5, MRPL22, NOP13, YNL170W,
PSD1, FMP41, BNI5, YNL165W, RIA1, RPL42A, ASI2, PGA1, NSG2, CUZ1, YCK2, GIM3, INN1, RPC31, YNL150W, MFA2, MPF1, MEP2, AAH1, YNL140C, THO2, NAM9, FYV6, KRE33, CPT1,
NRK1, FAR11, SPC98, NAF1, NMA111, MRP35, MLS1, DMA2, YAF9, MIC27, RPS7B, NST1, YNL089C, TOP2, TCB2, SNN1, MKT1, END3, SAL1, PMS1, SWS2, EOS1, MKS1, MLF3, MSK1,
RNH201, LAT1, TOM7, FKH2, RPL9B, SUN4, YDJ1, MTQ1, GCD10, NOP2, ARP5, YNL058C, OCA2, POR1, VAC7, MSG5, SNI445, SFB2, SLM2, LAP2, BOP3, YNL040W, BDP1, GPI15, BCL1,
